Category: Grainyhead
Organism: Homo sapiens
Source: UniProt family, subfamily

Members (3):
- GRHL1, GRHL2, GRHL3